MNXR136539: rbs_562

Reaction: FMNH2 (MNXM1107623) + O2 (MNXM735438) + sulfonate (MNXM9129) = FMN (MNXM1364147) + sulfite (MNXM726339) + H2O (WATER)
Not balanced or not checked.

The same reaction in each source database:
- ModelSEED rxn11183 (rbs_562): O2 + FMNH2 + sulfonate = H2O + FMN + Sulfite
